MNXR185752: reaction in the MetaNetX namespace

Reaction: a reduced two electron carrier (MNXM36) + LONG-CHAIN-KETONE (MNXM528008) = Secondary-Alcohols (MNXM681350) + Acceptor (MNXM8975)
Not balanced or not checked.

The same reaction in each source database:
- ModelSEED rxn44484: Acceptor + Secondary-Alcohols = Donor-H2 + LONG-CHAIN-KETONE
